Drug: Miristalkonium chloride (INN)
KEGG drug D08223
Also called: Alpagelle (TN)

Properties:
* Formula: C23H42N. Cl
* Exact mass: 367.3006
* Mol weight: 368.04

Efficacy:
* Antiseptic, Disinfectant, Contraceptive

Cross-references:
* CAS: 139-08-2
* PubChem: 96024911
* LigandBox: D08223
* J-GLOBAL: J237.598B
